Reaction: H2O + Leu-enkephalinamide <-> Tyr-Gly-Gly + Phe-Leu-NH2 (SABIO-RK)
MetaNetX Reaction: MNXR132139

Drosophila melanogaster: peptidyl-dipeptidase A (EC 3.4.15.1), Ance (Q10714). Source: The Drosophila melanogaster-related angiotensin-I-converting enzymes Acer and Ance--distinct enzymic characteristics and alternative expression during pupal development (PMID 9839949).
  Leu-enkephalinamide + H2O => Tyr-Gly-Gly + Phe-Leu-NH2; recombinant; pH 7.2, 37 °C; kcat/Km(Leu-enkephalinamide) 2000 ± 100 M^-1 s^-1, kcat 4.21 ± 0.91 s^-1, Km(Leu-enkephalinamide) 0.001884 ± 0.000358 M, concentration(unknown compound) 1e-09 M, concentration(Leu-enkephalinamide) 5e-06 to 0.0005 M
Drosophila melanogaster: peptidyl-dipeptidase A (EC 3.4.15.1), Acer (Q9VLJ6). Source: The Drosophila melanogaster-related angiotensin-I-converting enzymes Acer and Ance--distinct enzymic characteristics and alternative expression during pupal development (PMID 9839949).
  H2O + Leu-enkephalinamide => Tyr-Gly-Gly + Phe-Leu-NH2; recombinant; pH 7.2, 37 °C; concentration(unknown compound) 4.5e-10 M, kcat/Km(Leu-enkephalinamide) 4.2e+04 ± 8000 M^-1 s^-1, concentration(Leu-enkephalinamide) 5e-06 to 0.0005 M, Km(Leu-enkephalinamide) 0.000949 ± 0.000102 M, kcat 40.3 ± 10.3 s^-1